VPS35: innate immunity interactions
Curated in InnateDB. Organism: Homo sapiens.

Complex of 10 interactors (physical association). anti tag coimmunoprecipitation, epithelial cell, embryonic kidney cell line, PMID 21903422
Complex of 9 interactors (physical association). anti tag coimmunoprecipitation, epithelial cell, embryonic kidney cell line, PMID 21903422
VPS35 interacts with EGR1 (physical association; VPS35 dna). chromatin immunoprecipitation assay, prostate cancer cell line, PMID 19032775